Adaptive Evolution of Sporosarcina pasteurii Enhances Saline–Alkali Resistance for High-Performance Concrete Crack Repair via MICP
Adaptive Evolution of Sporosarcina pasteurii Enhances Saline–Alkali Resistance for High-Performance Concrete Crack Repair via MICP. Jieyu Liu, et al. Microorganisms. 2025 Jul;13(7). PMC12300605, F9

Changes in gene expression of tricarboxylic acid cycle and amino acid pathway

Text mining of the figure suggests these Homo sapiens genes: SDS, DLD, PRODH, CS, FH, CIT, DLST
